E3 ubiquitin ligase (BRCA1, BARD1) - UbcH5c complex
Homo sapiens, CORUM

UbcH5c binds to BRCA1 RING domain and not to the BARD1 RING.

Synonyms: BRCA1-BARD1-UbcH5c complex
Functions: nucleus; DNA damage response; protein ubiquitination
Disease: BRCA1 is involved in breast cancer.
Purification: nuclear magnetic resonance
Reference: PMID 12732733

Subunits (3):
- BARD1 (BRCA1 associated RING domain 1): BRCA1-associated RING domain protein 1
- BRCA1 (BRCA1 DNA repair associated): Breast cancer type 1 susceptibility protein
- UBE2D3 (ubiquitin conjugating enzyme E2 D3): Ubiquitin-conjugating enzyme E2 D3
